iIS312_Epimastigote: *Transport, Extracellular
Organism: Trypanosoma cruzi Dm28c
34 reactions.

1. Choline transport via proton symport
   Choline [extracellular space] + H+ [extracellular space] ⇌ Choline [cytosol] + H+ [cytosol]

2. L arganine reversible transport via proton symport
   L-Arginine [extracellular space] + H+ [extracellular space] ⇌ L-Arginine [cytosol] + H+ [cytosol]

3. L histidine reversible transport via proton symport
   H+ [extracellular space] + L-Histidine [extracellular space] ⇌ H+ [cytosol] + L-Histidine [cytosol]

4. L isoleucine reversible transport via proton symport
   H+ [extracellular space] + L-Isoleucine [extracellular space] ⇌ H+ [cytosol] + L-Isoleucine [cytosol]

5. L leucine reversible transport via proton symport
   H+ [extracellular space] + L-Leucine [extracellular space] ⇌ H+ [cytosol] + L-Leucine [cytosol]

6. L lysine reversible transport via proton symport
   H+ [extracellular space] + L-Lysine [extracellular space] ⇌ H+ [cytosol] + L-Lysine [cytosol]

7. L phenylalanine reversible transport via proton symport
   H+ [extracellular space] + L-Phenylalanine [extracellular space] ⇌ H+ [cytosol] + L-Phenylalanine [cytosol]

8. D-alanine transport via proton symport
   D-Alanine [extracellular space] + H+ [extracellular space] ⇌ D-Alanine [cytosol] + H+ [cytosol]

9. L alanine reversible transport via proton symport
   L-Alanine [extracellular space] + H+ [extracellular space] ⇌ L-Alanine [cytosol] + H+ [cytosol]

10. Ergosterol reversible transport
   Ergosterol [extracellular space] ⇌ Ergosterol [cytosol]

11. Guanine reversible transport via proton symport
   Guanine [extracellular space] + H+ [extracellular space] → Guanine [cytosol] + H+ [cytosol]

12. L serine reversible transport via proton symport
   H+ [extracellular space] + L-Serine [extracellular space] ⇌ H+ [cytosol] + L-Serine [cytosol]

13. Uracil transport in via proton symport
   H+ [extracellular space] + Uracil [extracellular space] → H+ [cytosol] + Uracil [cytosol]

14. L methionine reversible transport via proton symport
   H+ [extracellular space] + L-Methionine [extracellular space] ⇌ H+ [cytosol] + L-Methionine [cytosol]

15. L proline reversible transport via proton symport
   H+ [extracellular space] + L-Proline [extracellular space] ⇌ H+ [cytosol] + L-Proline [cytosol]

16. L threonine reversible transport via proton symport
   H+ [extracellular space] + L-Threonine [extracellular space] ⇌ H+ [cytosol] + L-Threonine [cytosol]

17. L glutamine reversible transport via proton symport
   L-Glutamine [extracellular space] + H+ [extracellular space] ⇌ L-Glutamine [cytosol] + H+ [cytosol]

18. L glutamate transport via proton symport  reversible
   L-Glutamate [extracellular space] + H+ [extracellular space] ⇌ L-Glutamate [cytosol] + H+ [cytosol]

19. Glycine reversible transport via proton symport
   Glycine [extracellular space] + H+ [extracellular space] ⇌ Glycine [cytosol] + H+ [cytosol]

20. L valine reversible transport via proton symport
   H+ [extracellular space] + L-Valine [extracellular space] ⇌ H+ [cytosol] + L-Valine [cytosol]

21. L asparagine reversible transport via proton symport
   L-Asparagine [extracellular space] + H+ [extracellular space] ⇌ L-Asparagine [cytosol] + H+ [cytosol]

22. L aspartate reversible transport via proton symport
   L-Aspartate [extracellular space] + H+ [extracellular space] ⇌ L-Aspartate [cytosol] + H+ [cytosol]

23. L cysteine reversible transport via proton symport
   L-Cysteine [extracellular space] + H+ [extracellular space] ⇌ L-Cysteine [cytosol] + H+ [cytosol]

24. Citrate reversible transport via symport
   Citrate [extracellular space] + H+ [extracellular space] ⇌ Citrate [cytosol] + H+ [cytosol]

25. Acetate reversible transport via proton symport
   Acetate [extracellular space] + H+ [extracellular space] ⇌ Acetate [cytosol] + H+ [cytosol]

26. Glutathione transport
   Reduced glutathione [extracellular space] ⇌ Reduced glutathione [cytosol]

27. H2s transport (diffusion)
   Hydrogen sulfide [cytosol] ⇌ Hydrogen sulfide [extracellular space]

28. Nicotinic acid transport
   Nicotinate [extracellular space] ⇌ Nicotinate [cytosol]

29. Inositol transport in via proton symport
   H+ [extracellular space] + Myo-Inositol [extracellular space] ⇌ H+ [cytosol] + Myo-Inositol [cytosol]

30. Nicotinamide acid uptake
   Nicotinamide [extracellular space] ⇌ Nicotinamide [cytosol]

31. Nh3 transport, extracellular
   Ammonia [cytosol] ⇌ Ammonia [extracellular space]

32. Deoxyribose transport via ABC system
   ATP C10H12N5O13P3 [cytosol] + Deoxyribose [extracellular space] + H2O [cytosol] → ADP C10H12N5O10P2 [cytosol] + Deoxyribose [cytosol] + H+ [cytosol] + Phosphate [cytosol]

33. Thymine reversible transport via proton antiport
   H+ [extracellular space] + Thymine [cytosol] ⇌ H+ [cytosol] + Thymine [extracellular space]

34. Hypoxanthine reversible transport via proton symport
   H+ [extracellular space] + Hypoxanthine [extracellular space] → H+ [cytosol] + Hypoxanthine [cytosol]